Relations of Homo sapiens GASK1B in Comparative Toxicogenomics Database, through Pathway Commons
This database curates links between chemicals and genes. Its gene-to-gene pairs are inferred by rule, often only because both genes are linked to the same chemical, so the cited papers may not show a direct effect.

GASK1B has its expression controlled by NOG [PMID 27188386]; TGFB1 [PMID 30165855].
GASK1B is affected by (-)-epigallocatechin 3-gallate [PMID 22079256]; 17beta-estradiol [PMID 30165855, 31614463]; 3,4-dichloroaniline [PMID 24172598]; BKM120 [PMID 36139627]; Dasatinib [PMID 20579391]; Delta(9)-tetrahydrocannabinol [PMID 29691375]; N(alpha)-methyl-L-tryptophan [PMID 31054353]; S-(1,2-dichlorovinyl)-L-cysteine [PMID 33725128]; T-2 toxin [PMID 31863870]; aflatoxin B1 [PMID 20106945, 21632981]; aflatoxin M1 [PMID 30928695]; all-trans-retinoic acid [PMID 20488242, 21934132]; avobenzone [PMID 31016361]; benzo[a]pyrene [PMID 19770486, 20064835, 20106945, 21632981, 22228805, 22610609 and 3 more]; bisphenol A [PMID 29275510, 30903817, 33296240, 35479511]; butanal [PMID 26079696]; caffeine [PMID 35688186]; calcitriol [PMID 16002434, 21592394]; carbamazepine [PMID 25979313]; cisplatin [PMID 27392435]; cobalt dichloride [PMID 19320972, 22941251]; copper(II) sulfate [PMID 19549813]; cyclosporin A [PMID 20106945, 25562108]; dexamethasone [PMID 25047013]; diuron [PMID 24172598].
GASK1B is affected by dorsomorphin [PMID 27188386]; doxorubicin [PMID 25529476, 29803840]; ethyl methanesulfonate [PMID 23649840]; formaldehyde [PMID 23649840, 28937961]; fulvestrant [PMID 31601247]; gemcitabine [PMID 17039268]; hydroquinone [PMID 31256213]; lead(0) [PMID 28903495]; leflunomide [PMID 28988120]; mercury dibromide [PMID 27188386]; methyl methanesulfonate [PMID 23649840]; nickel atom [PMID 23195993]; oxaliplatin [PMID 16510598, 25729387]; paracetamol [PMID 21420995, 22230336, 29067470]; phenylmercury acetate [PMID 26272509, 27188386]; potassium chromate [PMID 22079256]; progesterone [PMID 21795739]; quercetin [PMID 21632981]; sodium arsenite [PMID 29301061]; sotorasib [PMID 36139627]; sunitinib [PMID 31533062]; temozolomide [PMID 31758290]; testosterone [PMID 21592394, 33359661]; trametinib [PMID 36139627]; trichostatin A [PMID 24935251].
GASK1B is affected by triclosan [PMID 30510588]; urethane [PMID 28818685]; valproic acid [PMID 23179753, 24896083, 24935251, 26272509, 27188386, 28001369 and 1 more]; vorinostat [PMID 27188386].